MNXR204650: reaction in the MetaNetX namespace

Reaction: D-glucuronate (MNXM1105765) + dextrorphan (MNXM1371598) + H(+) (MNXM1) = dextrorphan O-glucosiduronic acid (MNXM737244) + H2O (WATER)
Mass and charge balanced.
Compounds:
- D-glucuronate (MNXM1105765; chebi:58720), C6H9O7, charge -1, SMILES O=C([O-])[C@H]1OC(O)[C@H](O)[C@@H](O)[C@@H]1O
- dextrorphan (MNXM1371598; chebi:29133), C17H23NO, charge 0, SMILES CN1CC[C@@]23CCCC[C@@H]2[C@@H]1CC1=CC=C(O)C=C13
- H(+) (MNXM1; mnx:PROTON), H, charge 1, SMILES [H+]
- dextrorphan O-glucosiduronic acid (MNXM737244; chebi:32645), C23H31NO7, charge 0, SMILES CN1CC[C@@]23CCCC[C@@H]2[C@@H]1CC1=CC=C(OC2O[C@H](C(=O)O)[C@@H](O)[C@H](O)[C@H]2O)C=C13
- H2O (WATER; mnx:WATER), H2O, charge 0, SMILES [H]O[H]

The same reaction in each source database:
- VMH DXO_GLC_GLCAASE: Water + Dextrorphan O-Glucuronide => h + D-glucuronate + Dextrorphan
- VMH DXO_GLC_GLCAASEe: Water + Dextrorphan O-Glucuronide => D-glucuronate + h + Dextrorphan
- VMH DXO_GLC_GLCAASEepp: Water + Dextrorphan O-Glucuronide => D-glucuronate + h + Dextrorphan
